Possible Homo sapiens genes, matched automatically to the figure's text: AZU1, HDLBP, SLBP, STAM2, HEBP1, KAT2B, TGFB1, TGFB2, TGFB3, TNF, IL2, TAM

Caption: Tumor microenvironment (TME) is composed of tumor cells, immune cells, stromal cells, extracellular matrix, and exosomes, thus forming a microenvironment with the characteristics of inflammation, hypoxia, acidity, and immunosuppression. Different types of cells in TME have their preferred metabolic phenotypes. OXPHOS, oxidative phosphorylation; HBP, hexosamine biosynthesis pathway; PPP, pentose phosphate pathway; MDSC, myeloid-derived suppressor cell; Treg cell, regulatory T cell; M2-TAM, immunosuppressive macrophages; Tmem cell, CD8+ memory T cells; DC, dendritic cell; Teff cell, CD8+ effector T cells; NK cell, natural killer cell; M1-TAM, inflammatory tumor-associated macrophages; CAF, cancer-associated fibroblast; TGF-β, transforming growth factor-β; TNF-α, tumor necrosis factor-α; IL-2, Interleukin-2; IFN-γ, Interferon-γ; ECM, extracellular matrix.
Paper: PET/CT molecular imaging in the era of immune-checkpoint inhibitors therapy. Yuan Gao, et al. Front Immunol. 2022;13:1049043. PMC9630646, F1
Pathway figure: PET/CT molecular imaging in the era of immune-checkpoint inhibitors therapy
